pinitol biosynthesis I (MetaCyc pathway; reactions matched in BKMS-react)

1. S-adenosyl-L-methionine + myo-inositol = S-adenosyl-L-homocysteine + 1D-4-O-methyl-myo-inositol
   enzyme: inositol 4-methyltransferase (EC 2.1.1.129)
   note: formerly called "myo-Inositol 6-O-methyltransferase" on old nomenclature system of inositol numbering; natural substrates
   ids: KEGG R01190; MetaCyc 2.1.1.129-RXN; BRENDA BR29462
2. D-pinitol + NADP+ = 4-O-methyl-D-myo-inosose + NADPH + H+
   enzyme:  (EC 1.1.1)
   note: natural substrates
   ids: MetaCyc RXN-12208
3. D-ononitol + NAD+ = 4-O-methyl-D-myo-inosose + NADH + H+
   enzyme:  (EC 1.1.1)
   note: natural substrates
   ids: MetaCyc RXN-20892
Gene names in square brackets are Swiss-Prot proteins with that EC number.